A KEGG ortholog group

## Functional classification
KEGG Orthology (KO) > Brite Hierarchies > Protein families: signaling and cellular processes > Prokaryotic defense system
Prokaryotic defense system > Toxin-antitoxin system (TA system) > Type II TA system > Type II TA system related factors

Name of this ortholog: endoribonuclease Nob1
KEGG ortholog K07060
Symbol: nob1
EC: 3.1.-.-

## Cross-references
COG: COG1439

## References
Veith T et al. Structural and functional analysis of the archaeal endonuclease Nob1. Nucleic Acids Res 40:3259-74 (2012) doi:10.1093/nar/gkr1186
Pandey DP and Gerdes K. Toxin-antitoxin loci are highly abundant in free-living but lost from host-associated prokaryotes. Nucleic Acids Res 33:966-76 (2005) doi:10.1093/nar/gki201
